HIVEP3 (human immunodeficiency virus type I enhancer binding protein 3)
Signalling relations curated in SPIKE. Organism: Homo sapiens.

- Interacts with: TRAF2 (IP) [PMID 16713569]; TRAF1 (IP) [PMID 16713569]